Pathway figure: Antigen-mediated chemotaxis
Paper: Mast Cell Chemotaxis – Chemoattractants and Signaling Pathways. Ivana Halova, et al. Front Immunol. 2012;3:119. PMC3360162, Figure 2
Possible Homo sapiens genes, matched automatically to the figure's text: LAT, PTEN, BIK, GAB2, LYN, GRB2, SYK, RHO, STIM1

Caption: Antigen-mediated chemotaxis. Aggregation of the FcεRI by multivalent antigen leads to rapid Lyn kinase-mediated phosphorylation of tyrosine residues in ITAM motifs of FcεRI β and γ subunits. This is followed by anchoring of Syk to FcεRI γ through interaction of Syk SH2 domains with phosphorylated ITAMs. Syk then phosphorylates transmembrane adaptor proteins NTAL and LAT and creates binding sites for various SH2-containing proteins like Grb2. In this way it brings PI3K and Gab2 to the plasma membrane. Activated PI3K generates PIP3, a binding site for PH-domain containing protein Btk. This leads to further propagation of the signal through activation of PLCγ, resulting in Ca2+ release and actin rearrangement. Levels of free intracellular Ca2+ are positively regulated by aggregated STIM1. Another PI3K-dependent pathway contributes to activation of p38 and consequently to enhanced chemotactic response. Grb2 orchestrates activation of Ras by recruiting small GTPases Ras and Rho family GEFs, Sos, Vav, and other signaling molecules, resulting in actin rearrangement and chemotaxis. NTAL could play a negative regulatory role in chemotaxis through activation of Rho/ROCK pathway that is responsible for controlling the rear edge of the migrating cell. ROCK could also activate the PTEN phosphatase which inhibits activity of PI3K and in this way decreases the PIP3 levels.
